Compound: CSP
KEGG compound C21221
Also called: Competence-stimulating peptide

Properties
* Sequence: Glu Met Arg Leu Ser Lys Phe Phe Arg Asp Phe Ile Leu Gln Arg Lys Lys
* Type: Peptide
* Organism: Streptococcus pneumoniae [SPD:SPD_2065]

Pathways
* Two-component system (map02020)
* Quorum sensing (map02024)

Cross-references
* PubChem: 316933502
